Acriflavin resistance cluster

Functional roles, each with the reactions it catalyses.

Adenine phosphoribosyltransferase (EC 2.4.2.7)
  PPi + AMP <=> PRPP + Adenine (rxn00139)
DNA polymerase III subunits gamma and tau (EC 2.7.7.7)
  (nothing) <=> DNA replication (rxn13783)

Class: Experimental Subsystems > Resistance to antibiotics and toxic compounds